EC 3.4.23.50: human endogenous retrovirus K endopeptidase (BRENDA)
Reaction: Processing at the authentic HIV-1 PR recognition site and release of the mature p17 matrix and the p24 capsid protein, as a result of the cleavage of the -SQNY-/-PIVQ- cleavage site.
Class: Hydrolases > Acting on peptide bonds (peptidases) > Aspartic endopeptidases
Synonyms: endogenous retrovirus HERV-K10 putative protease, HERV K10 endopeptidase, HERV K10 retropepsin, HERV-K PR, HERV-K protease, HERV-K113 protease, human endogenous retrovirus K retropepsin, human endogenous retrovirus K113 protease, human retrovirus K10 retropepsin, More

Ono M.; Yasunaga T.; Miyata T.; Ushikubo H. Nucleotide sequence of human endogenous retrovirus genome related to the mouse mammary tumor virus genome (1986), J. Virol., 60, 589-598.
Organisms: Homo sapiens
Protein: ERVK-10 (P10265)

Towler, E.M.; Gulnik, S.V.; Bhat, T.N.; Xie, D.; Gustschina, E.; Sumpter, T.R.; Robertson, N.; Jones, C.; Sauter, M.; Mueller-Lantzsch, N.; Debouck, C.; Erickson, J.W. Functional characterization of the protease of human endogenous retrovirus, K10: can it complement HIV-1 protease? (1998), Biochemistry, 37, 17137-17144.
Organisms: Homo sapiens
Substrates and products: HIV-1 matrix-capsid polyprotein + H2O -> ? (processing at the authentic HIV-1 PR recognition site); Lys-Ala-Arg-Val-Tyr-Phe(NO2)-Glu-Ala-Nle-NH2 + H2O -> ?
Inhibitors (-): ABT538; KNI227; KNI272; L735,524; the enzyme is highly resistant to all the HIV-1 PR inhibitors tested, including L-735,524, Ro31-8959, and ABT 538; pepstatin A; Ro31-8624; Ro31-8959
Ki: 0.0000046 mM for KNI227 (pH 4.5, 11600 Da core domain); 0.000015 mM for KNI227 (pH 4.5, 18200 Da enzyme form); 0.00006 mM for ABT538 (pH 4.5, 11600 Da core domain); 0.00012 mM for KNI272 (pH 4.5, 11600 Da core domain); 0.00034 mM for KNI272 (pH 4.5, 18200 Da enzyme form)
KM: 0.001 mM for Lys-Ala-Arg-Val-Tyr-Phe(NO2)-Glu-Ala-Nle-NH2 (pH 4.5, 11600 Da core domain); 0.0103 mM for Lys-Ala-Arg-Val-Tyr-Phe(NO2)-Glu-Ala-Nle-NH2 (pH 4.5, 18200 Da enzyme form)
kcat: 0.8 s-1 for Lys-Ala-Arg-Val-Tyr-Phe(NO2)-Glu-Ala-Nle-NH2 (pH 4.5, 18200 Da enzyme form); 2.1 s-1 for Lys-Ala-Arg-Val-Tyr-Phe(NO2)-Glu-Ala-Nle-NH2 (pH 4.5, 11600 Da core domain)
Subunits: the 11600 Da core domain exists as a dimer at pH 7.0
Molecular weight: 16470 Da (avarage molecular weight under near physiological conditions, sedimentation equilibrium analysis)
pH optimum: 4-5 (11600 Da core domain)
Cloning: 213 amino acids of the 3'-end of the HERV-K protease open reading frame are expressed in Escherichia coli. Autocatalytic cleavage of the expressed polypeptide results in a catalytically active 18200 Da protein
Purification: 18200 Da enzyme form and 11600 Da core domain

Kuhelj, R.; Rizzo, C.J.; Chang, C.H.; Jadhav, P.K.; Towler, E.M.; Korant, B.D. Inhibition of human endogenous retrovirus-K10 protease in cell-free and cell-based assays (2001), J. Biol. Chem., 276, 16674-16682.
Organisms: Homo sapiens
Substrates and products: 2-aminobenzoyl-Ala-Thr-His-Gln-Val-Tyr-Phe(NO2)-Val-Arg-Lys-Ala + H2O -> ?; HERV-K Gag polyprotein + H2O -> ?
Inhibitors (-): indinavir; pepstatin; Q8467; ritonavir; saquinavir; SD145; SD146 (efficiently blocks HERV-K Gag processing in vitro and in cells); SD152; XK234; XM412; XV638; XV643; XV644; XV648; XV651; XV652; XW805
Ki: 0.0000001 mM for XV648 (pH 5.0, 25°C, 13000 Da C-terminally truncated enzyme form); 0.00000015 mM for SD146 (pH 5.0, 25°C, 13000 Da C-terminally truncated enzyme form); 0.00000017 mM for XV643 (pH 5.0, 25°C, 13000 Da C-terminally truncated enzyme form); 0.00000022 mM for XV644 (pH 5.0, 25°C, 13000 Da C-terminally truncated enzyme form); 0.00000052 mM for XV652 (pH 5.0, 25°C, 13000 Da C-terminally truncated enzyme form); 0.0000022 mM for XV638 (pH 5.0, 25°C, 13000 Da C-terminally truncated enzyme form); 0.0000023 mM for XV648 (pH 5.0, 25°C, 18000 Da enzyme form); 0.0000029 mM for XV644 (pH 5.0, 25°C, 18000 Da enzyme form); 0.0000032 mM for XV651 (pH 5.0, 25°C, 13000 Da C-terminally truncated enzyme form); 0.0000033 mM for XV652 (pH 5.0, 25°C, 18000 Da enzyme form); 0.0000036 mM for XW805 (pH 5.0, 25°C, 13000 Da C-terminally truncated enzyme form); 0.0000039 mM for XV643 (pH 5.0, 25°C, 18000 Da enzyme form); 0.0000043 mM for SD146 (pH 5.0, 25°C, 18000 Da enzyme form); 0.0000059 mM for SD145 (pH 5.0, 25°C, 13000 Da C-terminally truncated enzyme form); 0.0000079 mM for SD152 (pH 5.0, 25°C, 13000 Da enzyme form); 0.0000162 mM for Q8467 (pH 5.0, 25°C, 13000 Da C-terminally truncated enzyme form); 0.00002 mM for XV638 (pH 5.0, 25°C, 18000 Da enzyme form); 0.000027 mM for SD152 (pH 5.0, 25°C, 18000 Da enzyme form); 0.00003 mM for SD145 (pH 5.0, 25°C, 13000 Da enzyme form); 0.000031 mM for XW805 (pH 5.0, 25°C, 18000 Da enzyme form); 0.000043 mM for XV651 (pH 5.0, 25°C, 18000 Da enzyme form); 0.000061 mM for Q8467 (pH 5.0, 25°C, 18000 Da enzyme form); 0.000091 mM for XM412 (pH 5.0, 25°C, 13000 Da C-terminally truncated enzyme form); 0.00039 mM for XM412 (pH 5.0, 25°C, 18000 Da enzyme form); 0.00061 mM for indinavir (pH 5.0, 25°C, 13000 Da C-terminally truncated enzyme form); 0.00067 mM for XK234 (pH 5.0, 25°C, 13000 Da C-terminally truncated enzyme form); 0.00094 mM for indinavir (pH 5.0, 25°C, 18000 Da enzyme form); 0.00113 mM for ritonavir (pH 5.0, 25°C, 13000 Da C-terminally truncated enzyme form); 0.00121 mM for ritonavir (pH 5.0, 25°C, 18000 Da enzyme form); 0.00187 mM for XK234 (pH 5.0, 25°C, 18000 Da enzyme form); 0.00257 mM for pepstatin (pH 5.0, 25°C, 13000 Da C-terminally truncated enzyme form); 0.00258 mM for saquinavir (pH 5.0, 25°C, 13000 Da C-terminally truncated enzyme form); 0.0049 mM for pepstatin (pH 5.0, 25°C, 18000 Da enzyme form); 0.00574 mM for saquinavir (pH 5.0, 25°C, 18000 Da enzyme form)
KM: 0.002 mM for 2-aminobenzoyl-Ala-Thr-His-Gln-Val-Tyr-Phe(NO2)-Val-Arg-Lys-Ala (pH 5.0, 25°C, 13000 Da C-terminally truncated enzyme form); 0.041 mM for 2-aminobenzoyl-Ala-Thr-His-Gln-Val-Tyr-Phe(NO2)-Val-Arg-Lys-Ala (pH 5.0, 25°C, 18000 Da enzyme form)
kcat: 0.13 s-1 for 2-aminobenzoyl-Ala-Thr-His-Gln-Val-Tyr-Phe(NO2)-Val-Arg-Lys-Ala (pH 5.0, 25°C, 13000 Da C-terminally truncated enzyme form); 1.37 s-1 for 2-aminobenzoyl-Ala-Thr-His-Gln-Val-Tyr-Phe(NO2)-Val-Arg-Lys-Ala (pH 5.0, 25°C, 18000 Da enzyme form)
Cloning: expression of a full-length and C-terminally truncated enzyme in Escherichia coli
Purification: full-length and C-terminally truncated enzyme in Escherichia coli

Padow, M.; Lai, L.; Fisher, R.J.; Zhou, Y.C.; Wu, X.; Kappes, J.C.; Towler, E.M. Analysis of human immunodeficiency virus type 1 containing HERV-K protease (2000), AIDS Res. Hum. Retroviruses, 16, 1973-1980.
Organisms: Homo sapiens
Natural substrates and products: the results do not exclude the possibility that the HERV-K PR could complement an HIV-1 PR whoses function is impaired due to drugs or drug-resistant mutations, they clearly demomstrate that the HERV-K PR cannot substitute for the function of the wild-type HIV-1 PR
Substrates and products: HIV-1 matrix-capsid polyprotein + H2O -> ? (cleavage also in presence of HIV-1 PR inhibitor)
Cloning: targeting of the HERV-K PR to protease-deficient HIV-1 virions by expressing it as a Vpr fusion partner. The Vpr fusion proteins are sucessfully delivered to the HIV-1 virions, where the HERV-K PR not only autoprocesses itself to ist mature form, but also cleaves a number of HIV-1 polyproteins

Schommer, S.; Sauter, M.; Krausslich, H.G.; Best, B.; Mueller-Lantzsch, N. Characterization of the human endogenous retrovirus K proteinase (1996), J. Gen. Virol., 77, 375-379.
Organisms: Homo sapiens
Natural substrates and products: the enzyme probably functions in the processing of Gag precursor protein
Inhibitors (-): pepstatin A (1 mM, complete inactivation)
pH optimum: 6.5
Cloning: the enzyme is expressed either as a full-length native protein or as truncated protein in Escherichia coli

Strisovsky, K.; Kraeusslich, H. Human retrovirus K10 retropepsin (2004), Handbook of Proteolytic Enzymes (Barrett, J. ; Rawlings, N. D. ; Woessner, J. F. , eds. ), 1, 182-184.
Organisms: Homo sapiens
Reaction and mechanism: Processing at the authentic HIV-1 PR recognition site and release of the mature p17 matrix and the p24 capsid protein, as a result of the cleavage of the -SQNY-/-PIVQ- cleavage site. the enzyme contains the aspartic protease triad Asp-Thr-Gly in the catalytic site
Natural substrates and products: Gag polyprotein + H2O; comment, then products: the enzyme is synthesized as part of the Gag polyprotein or the Gag-Pol polyprotein and autolytically processed to the mature dimer (not stated); Gag-Pol polyprotein + H2O; comment, then products: the enzyme is synthesized as part of the Gag polyprotein or the Gag-Pol polyprotein and autolytically processed to the mature dimer (not stated)
Substrates and products: 2-aminobenzoyl-ATHQVY-(4-nitro)FVRKA + H2O -> 2-aminobenzoyl-ATHQVY + (4-nitro)FVRKA; Gag polyprotein + H2O the enzyme is synthesized as part of the Gag polyprotein or the Gag-Pol polyprotein and autolytically processed to the mature dimer; products: (not stated); Gag-Pol polyprotein + H2O the enzyme is synthesized as part of the Gag polyprotein or the Gag-Pol polyprotein and autolytically processed to the mature dimer; products: (not stated); KARVY-(4-nitro)FEA-Nle-NH2 + H2O -> KARVY + (4-nitro)FEA-Nle-NH2; the C-terminal 13-amino-acid extension of the enzyme might play a regulatory role; products: (not stated)
Metals and ions: NaCl 1 M, activates
Activators (+): high ionic strength activates the enzyme
Inhibitors (-): indinavir weak inhibition; pepstatin weak inhibition; ritonavir weak inhibition; saquinavir weak inhibition
Post-translational modification: proteolytic modification the enzyme is synthesized as monomeric part of the Gag polyprotein or the Gag-Pol polyprotein and autolytically processed to the mature protein dimer, autoprocessing at the N-terminal sequence Lys-Ala-Ala-Tyr-Trp-Ala-Ser-Gln
Variants: a C-terminally truncated mutant enzyme shows increased affinity for the peptide substrates and increased sensitivity to peptidomimetic inhibitors compared to the wild-type enzyme
Subunits: dimer 2 * 17500, the enzyme is synthesized as monomeric part of the Gag polyprotein or the Gag-Pol polyprotein and autolytically processed to the mature protein dimer, structure overview
Molecular weight: 17500 2 * 17500, the enzyme is synthesized as monomeric part of the Gag polyprotein or the Gag-Pol polyprotein and autolytically processed to the mature protein dimer, structure overview
pH stability: 3 9 room temperature, prolonged incubation, 60% remaining activity in presence or absence of 1 M NaCl, no autolysis
Cloning: sequence determination and analysis, expression of wild-type and C-terminally truncated mutant enzymes in Escherichia coli
Purification: recombinant wild-type and C-terminally truncated mutant enzymes from Escherichia coli by ammonium sulfate fractionation, cation and anion exchange chromatography, and hydrophobic interaction chromatography, or recombinant C-terminally truncated mutant enzyme from inclusion bodies by dialysis and pepstatin A affinity chromatography followed by autoprocession to active, soluble enzme
Names used: HERV K10 retropepsin; human retrovirus K10 retropepsin
Organism: HERV K10, belongs to the human endogenous retrovirus K group
pH Optimum: 4.5 C-terminally truncated mutant enzyme, substrate KARVYF-NO2-EA-Nle-NH2

Lavie, L.; Medstrand, P.; Schempp, W.; Meese, E.; Mayer, J. Human endogenous retrovirus family HERV-K(HML-5): status, evolution, and reconstruction of an ancient betaretrovirus in the human genome (2004), J. Virol., 78, 8788-8798.
Organisms: Homo sapiens
Protein: HERV-K, provirus HML-5
Cloning: nucleotide sequence determination and analysis, detailed phylogenetic analysis of virus from primates and humans, and structural analysis of 100 HERV-K(HML-5) provirus sequences, reconstruction of a coding-competent HML-5 provirus, overview
Names used: the enzyme belongs to the human endogenous retrovirus family HERV-K/HML-5

Contreras-Galindo, R.; Kaplan, M.H.; Markovitz, D.M.; Lorenzo, E.; Yamamura, Y. Detection of HERV-K(HML-2) Viral RNA in Plasma of HIV Type 1-Infected Individuals (2006), AIDS Res. Hum. Retroviruses, 22, 979-984.
Organisms: Homo sapiens
Application: medicine (in the present study HIV-1 and HCV-1-positive plasma samples are screened for the presence of HERV-K(HML-2) RNA in an RT-PCR using HERV-K pol specific primers. Type 1 and type 2 HERV-K(HML- 2) viral RNA genomes are found to coexist in the same plasma of HIV-1 patients suggesting that HERV-K(HML-2) viral particles are induced in HIV-1-infected individuals)
Names used: HERV-K protease

Beimforde, N.; Hanke, K.; Ammar, I.; Kurth, R.; Bannert, N. Molecular cloning and functional characterization of the human endogenous retrovirus K113 (2008), Virology, 371, 216-225.
Organisms: Homo sapiens
Molecular weight: 43000 Da (SDS-PAGE)
Cloning: the HERV-K113 sequence is cloned into a small plasmid vector. It is shown that based on a substantial LTR-promoter activity, full length messenger RNA and spliced env-, rec- and 1.5 kb (hel)-transcripts are produced. Envelope protein of HERV-K113 is synthesized as an 85 kDa precursor that is found partially processed. The accessory Rec protein is highly expressed and accumulates in the nucleus. Expression analysis reveals synthesis of the Gag precursor and the protease in lysates of transfected HEK-293T cells. The cloned HERV-K113 provirus is not replication competent
Names used: HERV-K113 protease; human endogenous retrovirus K113 protease

Kraus, B.; Boller, K.; Reuter, A.; Schnierle, B. Characterization of the human endogenous retrovirus K Gag protein: Identification of protease cleavage sites (2011), Retrovirology, 8, 21.
Organisms: Homo sapiens
Substrates and products: HERV-K Gag polyprotein + H2O -> ? (processing of HERV-K Gag is dependent on the presence of the functional retroviral protease; product: HERV-K Gag is processed into matrix protein, a short spacer peptide, p15, capsid and nucelocapsid); the N-terminal cleavage site for HERV-K capsid protein matches the sequence consistently found at the N-terminus of all retroviral capsid proteins. The other cleavage sites correspond well to the simplified version of a cleavage site as an amino acid stretch that is hydrophobic and both accessible and flexible, i.e. apparently the space between separately folded domainsof Gag

Rigogliuso, G.; Biniossek, M.L.; Goodier, J.L.; Mayer, B.; Pereira, G.C.; Schilling, O.; Meese, E.; Mayer, J. A human endogenous retrovirus encoded protease potentially cleaves numerous cellular proteins (2019), Mob. DNA, 10, 36 .
Organisms: Human endogenous retrovirus K
Protein: HERV-K
Natural substrates and products: hundreds of cellular proteins are potential substrates of enzyme HERV-K(HML-2) Pro
Substrates and products: identification of human cellular proteins that are substrates of HERV-K(HML-2) Pro employing a modified Terminal Amine Isotopic Labeling of Substrates (TAILS) procedure. Confirmation of cleavage of a majority of selected human proteins in vitro and in co-expression experiments in vivo, overview
Inhibitors (-): pepstatin A (a specific inhibitor of retroviral aspartate proteinases)
Function: physiological function (hundreds of cellular proteins are potential substrates of enzyme HERV-K(HML-2) Pro. Thus, even low-level expression of HERV-K(HML-2) Pro affects levels of a diverse array of proteins and has a functional impact on cell biology and possible relevance for human diseases)
Post-translational modification: proteolytic modification (recombinant HML-2 Pro, harboring self-processing sites, self-processes from the precursor during the expression, purification, and renaturation steps)
Variants: two different, enzymatically inactive mutants of HML-2 Pro harboring mutations in catalytic motifs cannot be purified due to inefficient binding to pepstatin A affinity resin
pH optimum: 5.5
pH range: 5.5-8 (highest activity at pH 5.5, lowest activity at pH 8.0)
Cloning: cloning of HML-2 Pro including self-processing sites and in-frame flanking sequence, HML-2 Pro is prokaryotically expressed. HML-2 Pro self-processes from the precursor during the expression, purification, and renaturation steps. Coexpression of the enzyme with HA-tagged potential human substrate proteins HSPA90AA1, MAP2K2, and C15orf57 in HEK-293 cells. The HEK293T cells harvested after 5 h do not show evidence of processing of candidate proteins due to apoptotic processes
Purification: native enzyme by pepstatin A affinity chromatography
Names used: endogenous retrovirus encoded protease; HERV-K(HML-2) Pro; HERV-K(HML-2) protease; HML-2 Pro